Organism: Mycobacterium leprae (strain Br4923)

Member: Bifunctional protein FolD, gene folD (MLBr00674), UniProt B8ZUV4, EC 1.5.1.5, 3.5.4.9
  (6R)-5,10-methylene-5,6,7,8-tetrahydrofolate + NADP(+) = (6R)-5,10-methenyltetrahydrofolate + NADPH [RHEA:22812]
  (6R)-5,10-methenyltetrahydrofolate + H2O = (6R)-10-formyltetrahydrofolate + H(+) [RHEA:23700]
  Function: Catalyzes the oxidation of 5,10-methylenetetrahydrofolate to 5,10-methenyltetrahydrofolate and then the hydrolysis of 5,10-methenyltetrahydrofolate to 10-formyltetrahydrofolate.
  Evidence for the pathway: by sequence model
Member: Serine hydroxymethyltransferase, gene glyA (MLBr01953), UniProt B8ZSH2, EC 2.1.2.1
  (6R)-5,10-methylene-5,6,7,8-tetrahydrofolate + glycine + H2O = (6S)-5,6,7,8-tetrahydrofolate + L-serine [RHEA:15481]
  Cofactors: pyridoxal 5'-phosphate
  Location: Cytoplasm
  Function: Catalyzes the reversible interconversion of serine and glycine with tetrahydrofolate (THF) serving as the one-carbon carrier. This reaction serves as the major source of one-carbon groups required for the biosynthesis of purines, thymidylate, methionine, and other important biomolecules. Also exhibits THF-independent aldolase activity toward beta-hydroxyamino acids, producing glycine and aldehydes, via a retro-aldol mechanism.
  Evidence for the pathway: by sequence model

Pathway: tetrahydrofolate interconversion (one-carbon metabolism) in Mycobacterium leprae (strain Br4923).
